Organism: Chlorobium phaeovibrioides (strain DSM 265 / 1930) (Prosthecochloris vibrioformis (strain DSM 265))

Sub-pathway: lipid IV(A) from (3R)-3-hydroxytetradecanoyl-[acyl-carrier-protein] and UDP-N-acetyl-alpha-D-glucosamine
Step 6 of 6: Tetraacyldisaccharide 4'-kinase, gene lpxK (Cvib_1444), UniProt A4SG46, EC 2.7.1.130
  a lipid A disaccharide + ATP = a lipid IVA + ADP + H(+) [RHEA:67840]
  Function: Transfers the gamma-phosphate of ATP to the 4'-position of a tetraacyldisaccharide 1-phosphate intermediate (termed DS-1-P) to form tetraacyldisaccharide 1,4'-bis-phosphate (lipid IVA).
  Evidence for the pathway: by sequence model

Pathway: lipid IV(A) biosynthesis (glycolipid biosynthesis) in Chlorobium phaeovibrioides (strain DSM 265 / 1930) (Prosthecochloris vibrioformis (strain DSM 265)).
